Reaction: NADH + H+ + Prostaglandin D2 <-> NAD+ + 9alpha,11beta-Prostaglandin F2 (SABIO-RK)
MetaNetX Reaction: MNXR129479

Bos taurus: prostaglandin-F synthase (EC 1.1.1.188), AKR1C3 (P52897). Source: Purification and characterization of prostaglandin F synthase from bovine liver (PMID 1605628).
  H+ + NADH + Prostaglandin D2 => NAD+ + 9alpha,11beta-Prostaglandin F2; tissue liver; concentration((5Z,13E)-(15S)-9alpha,15-Dihydroxy-11-oxoprosta-5,13-dienoate) 0.00015 M, Vmax 5e-08 mol s^-1 g^-1
Rattus norvegicus: 3(or 17)beta-hydroxysteroid dehydrogenase (EC 1.1.1.51), Akr1c12 (Q2MHD9). Source: Molecular cloning of a novel type of rat cytoplasmic 17beta-hydroxysteroid dehydrogenase distinct from the type 5 isozyme (PMID 16788056).
  NAD+ + 9alpha,11beta-Prostaglandin F2 => H+ + NADH + Prostaglandin D2; tissue liver; rate law Michaelis-Menten; recombinant; pH 7.4, 25 °C; kcat 0.0025 s^-1, kcat/Km(9alpha,11beta-Prostaglandin F2) 100 M^-1 s^-1, Km(9alpha,11beta-Prostaglandin F2) 2.4e-05 M, concentration(NAD+) 0.001 M